MNXR187101: reaction in the MetaNetX namespace

Reaction: acetyl-CoA (MNXM1104266) + (R)-carnitine (MNXM1105737) = CoA (MNXM727276)
Not balanced or not checked.

The same reaction in each source database:
- ModelSEED rxn46835: Acetyl-CoA + Carnitine = CoA
